Phosphatidylcholine Biosynthesis PC(9M5/11D5) (SMP0030314, PW031196)

Organism: Homo sapiens
Category: Metabolite Pathway / Metabolic

Summary
Phosphatidylcholines (PC) are a class of phospholipids that incorporate a phosphocholine headgroup into a diacylglycerol backbone. They are the most abundant phospholipid in eukaryotic cell membranes and has both structural and signalling roles. In eukaryotes, there exist two phosphatidylcholine biosynthesis pathways: the Kennedy pathway and the methylation pathway. The Kennedy pathway begins with the direct phosphorylation of free choline into phosphocholine followed by conversion into CDP-choline and subsequently phosphatidylcholine. It is the major synthesis route in animals. The methylation pathway involves the 3 successive methylations of phosphatidylethanolamine to form phosphatidylcholine. The first reaction of the Kennedy pathway involves the cytosol-localized enzyme choline/ethanolamine kinase catalyzing the conversion of choline into phosphocholine. Second, choline-phosphate cytidylyltransferase, localized to the endoplasmic reticulum membrane, catalyzes the conversion of phosphocholine to CDP-choline. Last, choline/ethanolaminephosphotransferase catalyzes phosphatidylcholine biosynthesis from CDP-choline. It requires either magnesium or manganese ions as cofactors. A parallel Kennedy pathway forms phosphatidylethanolamine from ethanolamine - the only difference being a different enzyme, ethanolamine-phosphate cytidylyltransferase, catalyzing the second step. Phosphatidylethanolamine is also synthesized from phosphatidylserine in the mitochondrial membrane by phosphatidylserine decarboxylase. Phosphatidylethanolamine funnels into the methylation pathway in which phosphatidylethanolamine N-methyltransferase (PEMT) then catalyzes three sequential N-methylation steps to convert phosphatidylethanolamine to phosphatidylcholine. PEMT uses S-adenosyl-L-methionine as a methyl donor.

Reactions and transport
1. PS(9M5/11D5) => PE(9M5/11D5) + Carbon dioxide; enzyme: Phosphatidylserine decarboxylase proenzyme (PISD)
2. PE(9M5/11D5) + S-Adenosylmethionine => S-Adenosylhomocysteine + PE-NMe(9M5/11D5); enzyme: Phosphatidylethanolamine N-methyltransferase (PEMT)
3. PE-NMe(9M5/11D5) + S-Adenosylmethionine => S-Adenosylhomocysteine + PE-NMe2(9M5/11D5); enzyme: Phosphatidylethanolamine N-methyltransferase (PEMT); EC 2.1.1.71
4. PE-NMe2(9M5/11D5) + S-Adenosylmethionine => S-Adenosylhomocysteine + PC(9M5/11D5); enzyme: Phosphatidylethanolamine N-methyltransferase (PEMT); EC 2.1.1.71
5. Ethanolamine + Adenosine triphosphate => Adenosine diphosphate + Hydrogen Ion + O-Phosphoethanolamine; enzyme: Choline kinase alpha (CHKA); EC 2.7.1.82
6. Cytidine triphosphate + O-Phosphoethanolamine => CDP-Ethanolamine + Pyrophosphate; enzyme: Ethanolamine-phosphate cytidylyltransferase (PCYT2); EC 2.7.7.14
7. CDP-Ethanolamine + DG(9M5/11D5/0:0) => Cytidine monophosphate + PE(9M5/11D5); enzyme: Choline/ethanolaminephosphotransferase 1 (CEPT1)
8. Choline + Adenosine triphosphate => Adenosine diphosphate + Phosphorylcholine; enzyme: Choline kinase alpha (CHKA)
9. Cytidine triphosphate + Phosphorylcholine => CDP-Choline + Pyrophosphate; enzyme: Choline-phosphate cytidylyltransferase A (PCYT1A); EC 2.7.7.15
10. CDP-Choline + DG(9M5/11D5/0:0) => Cytidine monophosphate + Hydrogen Ion + PC(9M5/11D5); enzyme: Choline/ethanolaminephosphotransferase 1 (CEPT1)

Proteins
Phosphatidylethanolamine N-methyltransferase (PEMT, Q9UBM1); Phosphatidylserine decarboxylase proenzyme (PISD, Q9UG56); Ethanolamine-phosphate cytidylyltransferase (PCYT2, Q99447); Choline/ethanolaminephosphotransferase 1 (CEPT1, Q9Y6K0); Choline kinase alpha (CHKA, P35790); Choline-phosphate cytidylyltransferase A (PCYT1A, P49585)

Metabolites
Adenosine diphosphate; Adenosine triphosphate; CDP-Choline; CDP-Ethanolamine; Carbon dioxide; Choline; Cytidine monophosphate; Cytidine triphosphate; DG(9M5/11D5/0:0); Ethanolamine; Hydrogen Ion; O-Phosphoethanolamine; PC(9M5/11D5); PE(9M5/11D5); PE-NMe(9M5/11D5); PE-NMe2(9M5/11D5); PS(9M5/11D5); Phosphorylcholine; Pyrophosphate; S-Adenosylhomocysteine; S-Adenosylmethionine

References
PMID 19915674, PMID 22791820, PMID 10893425, PMID 24387990, PMID 24387991, PMID 7918629, PMID 9083101, PMID 14702039